Pathway: tRNA modification
Organism: Methylococcus capsulatus (strain ATCC 33009 / NCIMB 11132 / Bath)

Class: tRNA modification

Member: tRNA-cytidine(32) 2-sulfurtransferase, gene ttcA (MCA2880), UniProt Q603C7, EC 2.8.1.-
  cytidine(32) in tRNA + S-sulfanyl-L-cysteinyl-[cysteine desulfurase] + AH2 + ATP => 2-thiocytidine(32) in tRNA + L-cysteinyl-[cysteine desulfurase] + A + AMP + diphosphate + H(+) [RHEA:57048]
  Cofactors: Mg(2+), [4Fe-4S] cluster
  Location: Cytoplasm
  Evidence for the pathway: by sequence model
